A glycan

Properties:
  Composition: (GlcNAc)1 (MurNAc)1 (*)1 (D-Ala-D-Ala-A2pm-gamma-D-Glu-Ala)1 (PP-Und)1

The glycan described above: (GlcNAc)1 (MurNAc)1 (*)1 (D-Ala-D-Ala-A2pm-gamma-D-Glu-Ala)1 (PP-Und)1
KEGG glycan G10557

Comment:
  Same as: C11827
